ARHGEF10L: pathway-derived functional interactions
Reactome functional interaction network. Organism: Homo sapiens.

ARHGEF10L acts on [activation] RHOA.
ARHGEF10L acts on [catalysis] RHOB, RHOC.